Insulin (cpd11738) in ModelSEED biochemistry

KEGG C00723

Consumed in:
- 2 GSH + Insulin <=> Oxidized glutathione + Insulin dithiol (rxn06256, EC 1.8.4.2)
- 2 GSH + Insulin <=> Oxidized glutathione + Reduced insulin (rxn11967, EC 1.8.4.2)